Ibuprofen (part 1 of 2)
Mus musculus, Comparative Toxicogenomics Database, MeSH D007052

Ibuprofen results in decreased expression of mRNA:
- Abcb11, Cyp27a1, Cyp7b1, Nr0b2, Slc10a1, Slc51a, Slco1a1, Slco1b2 (PMID 38815664)
- Ctnnb1, Esr1, Esr2, Gas6, Ptger2, Tafazzin, Tead4, Yap1 (PMID 37453669)
- Gata3, Tbx21 (PMID 17630191)
- Bace1 (PMID 16407166)
- Fgf15 (PMID 29222744)
- Ptgs2 (PMID 15817521)

Ibuprofen results in increased expression of mRNA:
- Acox1, Ppara, Ugt1a1, Ugt1a6a, Ugt1a7c, Ugt2b34, Ugt2b35 (PMID 29222744)
- Lats1, Mapk10, Mapk8, Mapk9, Mir149 (PMID 37453669)
- Cxcl2, Il1b, S100a9 (PMID 24747151)
- Abcc3, Cyp7a1 (PMID 38815664)
- Pparg (PMID 16407166)

Ibuprofen results in decreased expression of protein:
- Ptgs2, Tafazzin, Tead4 (PMID 37453669)
- Fgf15 (PMID 29222744)
- Nlrp3 (PMID 36088791)

Ibuprofen results in increased expression of protein:
- Cyp7a1 (PMID 38815664)
- Hmgb1 (PMID 24747151)
- Ppara (PMID 29222744)

Ibuprofen analog results in decreased secretion of protein:
- Ifng, Tnf (PMID 17630191)

Ibuprofen results in decreased secretion of protein:
- Ifng, Tnf (PMID 17630191)

Ibuprofen results in decreased activity of protein:
- Ptgs1, Ptgs2 (PMID 12242329)

Ibuprofen results in decreased cleavage of protein:
- Casp1 (PMID 36088791)

Ibuprofen results in decreased degradation of protein:
- Ptgs2 (PMID 19758985)

Ibuprofen results in decreased expression of mRNA alternative form:
- Pvt1 (PMID 37453669)

Ibuprofen analog results in decreased expression of mRNA:
- Tbx21 (PMID 17630191)

Interactions in context:
- [Dexamethasone co-treated with Ibuprofen] results in increased expression of ABCB11 mRNA (PMID 29222744)
- [Dexamethasone co-treated with Ibuprofen] results in increased expression of ACOX1 mRNA (PMID 29222744)
- [Ibuprofen co-treated with hydroxyibuprofen co-treated with Diclofenac co-treated with Ethinyl Estradiol] results in decreased expression of ACTL9 mRNA (PMID 37844793)
- [Ibuprofen co-treated with hydroxyibuprofen co-treated with Diclofenac co-treated with Ethinyl Estradiol] results in increased expression of ACVR1B mRNA (PMID 37844793)
- [Ibuprofen co-treated with hydroxyibuprofen co-treated with Diclofenac co-treated with Ethinyl Estradiol] results in decreased expression of AKR1B7 mRNA (PMID 37844793)
- [Ibuprofen co-treated with hydroxyibuprofen co-treated with Diclofenac co-treated with Ethinyl Estradiol] results in increased expression of ALOX15 mRNA (PMID 37844793)
- [Ibuprofen co-treated with hydroxyibuprofen co-treated with Diclofenac co-treated with Ethinyl Estradiol] results in decreased expression of AMH mRNA (PMID 37844793)
- [Ibuprofen co-treated with hydroxyibuprofen co-treated with Diclofenac co-treated with Ethinyl Estradiol] results in increased expression of ANXA8 mRNA (PMID 37844793)
- Ibuprofen inhibits the reaction [[APP protein co-treated with IFNG protein] results in increased abundance of Nitric Oxide] (PMID 11080519)
- Ibuprofen inhibits the reaction [[APP protein co-treated with IFNG protein] results in increased expression of NOS2 mRNA] (PMID 11080519)
- [Ibuprofen co-treated with hydroxyibuprofen co-treated with Diclofenac co-treated with Ethinyl Estradiol] results in increased expression of ARID4A mRNA (PMID 37844793)
- [Ibuprofen co-treated with hydroxyibuprofen co-treated with Diclofenac co-treated with Ethinyl Estradiol] results in increased expression of ARRB1 mRNA (PMID 37844793)
- [Ibuprofen co-treated with hydroxyibuprofen co-treated with Diclofenac co-treated with Ethinyl Estradiol] results in decreased expression of AURKAIP1 mRNA (PMID 37844793)
- GW0072 inhibits the reaction [Ibuprofen results in decreased expression of BACE1 mRNA] (PMID 16407166)
- [Ibuprofen co-treated with hydroxyibuprofen co-treated with Diclofenac co-treated with Ethinyl Estradiol] results in increased expression of BRCA2 mRNA (PMID 37844793)
- Ibuprofen inhibits the reaction [[Lipopolysaccharides co-treated with Adenosine Triphosphate] results in increased cleavage of CASP1 protein] (PMID 36088791)
- Ibuprofen inhibits the reaction [IL1B protein results in increased expression of CCL2 mRNA] (PMID 18799549)
- Ibuprofen inhibits the reaction [IL1B protein results in increased expression of CCL2 protein] (PMID 18799549)
- [Ibuprofen co-treated with hydroxyibuprofen co-treated with Diclofenac co-treated with Ethinyl Estradiol] results in decreased expression of CFAP97D1 mRNA (PMID 37844793)
- [Ibuprofen co-treated with hydroxyibuprofen co-treated with Diclofenac co-treated with Ethinyl Estradiol] results in decreased expression of CHCHD1 mRNA (PMID 37844793)
- [Ibuprofen co-treated with hydroxyibuprofen co-treated with Diclofenac co-treated with Ethinyl Estradiol] results in decreased expression of CIB1 mRNA (PMID 37844793)
- Ibuprofen promotes the reaction [Dexamethasone results in decreased activity of CTH protein] (PMID 29222744)
- Ibuprofen promotes the reaction [Dexamethasone results in decreased expression of CTH mRNA] (PMID 29222744)
- NR3C1 protein affects the reaction [Ibuprofen promotes the reaction [Dexamethasone results in decreased expression of CTH mRNA]] (PMID 29222744)
- [Ibuprofen co-treated with hydroxyibuprofen co-treated with Diclofenac co-treated with Ethinyl Estradiol] results in increased expression of CYP19A1 mRNA (PMID 37844793)
- [Ibuprofen co-treated with hydroxyibuprofen co-treated with Diclofenac co-treated with Ethinyl Estradiol] results in increased expression of CYP26B1 mRNA (PMID 37844793)
- [Ibuprofen co-treated with hydroxyibuprofen co-treated with Diclofenac co-treated with Ethinyl Estradiol] results in decreased expression of DNAAF2 mRNA (PMID 37844793)
- [Ibuprofen co-treated with hydroxyibuprofen co-treated with Diclofenac co-treated with Ethinyl Estradiol] results in decreased expression of EDN2 mRNA (PMID 37844793)
- [Ibuprofen co-treated with hydroxyibuprofen co-treated with Diclofenac co-treated with Ethinyl Estradiol] results in decreased expression of EFCAB1 mRNA (PMID 37844793)
- [Ibuprofen co-treated with hydroxyibuprofen co-treated with Diclofenac co-treated with Ethinyl Estradiol] results in decreased expression of EGR1 mRNA (PMID 37844793)
- [Ibuprofen co-treated with hydroxyibuprofen co-treated with Diclofenac co-treated with Ethinyl Estradiol] results in increased expression of EPC2 mRNA (PMID 37844793)
- [Ibuprofen co-treated with hydroxyibuprofen co-treated with Diclofenac co-treated with Ethinyl Estradiol] results in increased expression of ERBB4 mRNA (PMID 37844793)
- [Ibuprofen co-treated with hydroxyibuprofen co-treated with Diclofenac co-treated with Ethinyl Estradiol] results in decreased expression of FABP3 mRNA (PMID 37844793)
- [Ibuprofen co-treated with hydroxyibuprofen co-treated with Diclofenac co-treated with Ethinyl Estradiol] results in decreased expression of FAM209 mRNA (PMID 37844793)
- [Ibuprofen co-treated with hydroxyibuprofen co-treated with Diclofenac co-treated with Ethinyl Estradiol] results in decreased expression of FASTK mRNA (PMID 37844793)
- [Ibuprofen co-treated with hydroxyibuprofen co-treated with Diclofenac co-treated with Ethinyl Estradiol] results in decreased expression of FASTKD2 mRNA (PMID 37844793)
- [Dexamethasone co-treated with Ibuprofen] results in decreased expression of FGF15 mRNA (PMID 29222744)
- [Dexamethasone co-treated with Ibuprofen] results in decreased expression of FGF15 protein (PMID 29222744)
- [Ibuprofen co-treated with hydroxyibuprofen co-treated with Diclofenac co-treated with Ethinyl Estradiol] results in decreased expression of FOS mRNA (PMID 37844793)
- [Ibuprofen co-treated with hydroxyibuprofen co-treated with Diclofenac co-treated with Ethinyl Estradiol] results in decreased expression of GDF9 mRNA (PMID 37844793)
- [Ibuprofen co-treated with hydroxyibuprofen co-treated with Diclofenac co-treated with Ethinyl Estradiol] results in increased expression of GRID2 mRNA (PMID 37844793)
- [Ibuprofen co-treated with hydroxyibuprofen co-treated with Diclofenac co-treated with Ethinyl Estradiol] results in decreased expression of HOATZ mRNA (PMID 37844793)
- [Ibuprofen co-treated with hydroxyibuprofen co-treated with Diclofenac co-treated with Ethinyl Estradiol] results in decreased expression of HSPA1A mRNA (PMID 37844793)
- [Ibuprofen co-treated with hydroxyibuprofen co-treated with Diclofenac co-treated with Ethinyl Estradiol] results in decreased expression of HSPA1B mRNA (PMID 37844793)
- Ibuprofen inhibits the reaction [[TNF protein co-treated with IFNG protein] results in decreased expression of PPARG mRNA] (PMID 16407166)
- [Ibuprofen co-treated with hydroxyibuprofen co-treated with Diclofenac co-treated with Ethinyl Estradiol] results in increased expression of IGF2R mRNA (PMID 37844793)
- Ibuprofen inhibits the reaction [[Lipopolysaccharides co-treated with Adenosine Triphosphate] results in increased expression of and results in increased secretion of IL18 protein] (PMID 36088791)
- Ibuprofen results in decreased expression of and results in decreased secretion of IL18 protein (PMID 36088791)
- Ibuprofen inhibits the reaction [[Lipopolysaccharides co-treated with Adenosine Triphosphate] results in increased expression of and results in increased secretion of IL1B protein] (PMID 36088791)
- Ibuprofen results in decreased expression of and results in decreased secretion of IL1B protein (PMID 36088791)
- [Ibuprofen co-treated with Lipopolysaccharides] results in increased expression of IL4 protein (PMID 19020770)
- Ibuprofen analog inhibits the reaction [Lipopolysaccharides results in increased secretion of IL6 protein] (PMID 10903797)
- [Ibuprofen co-treated with hydroxyibuprofen co-treated with Diclofenac co-treated with Ethinyl Estradiol] results in decreased expression of INSL3 mRNA (PMID 37844793)
- [Ibuprofen co-treated with hydroxyibuprofen co-treated with Diclofenac co-treated with Ethinyl Estradiol] results in decreased expression of INSL6 mRNA (PMID 37844793)
- [Ibuprofen co-treated with hydroxyibuprofen co-treated with Diclofenac co-treated with Ethinyl Estradiol] results in decreased expression of IQCF1 mRNA (PMID 37844793)
- [Ibuprofen co-treated with hydroxyibuprofen co-treated with Diclofenac co-treated with Ethinyl Estradiol] results in increased expression of JADE2 mRNA (PMID 37844793)
- [Ibuprofen co-treated with hydroxyibuprofen co-treated with Diclofenac co-treated with Ethinyl Estradiol] results in increased expression of JADE3 mRNA (PMID 37844793)
- [Ibuprofen co-treated with hydroxyibuprofen co-treated with Diclofenac co-treated with Ethinyl Estradiol] results in decreased expression of JUNB mRNA (PMID 37844793)
- [Ibuprofen co-treated with hydroxyibuprofen co-treated with Diclofenac co-treated with Ethinyl Estradiol] results in increased expression of KIT mRNA (PMID 37844793)
- Ibuprofen results in increased expression of and results in increased phosphorylation of LATS1 protein (PMID 37453669)
- [Ibuprofen co-treated with hydroxyibuprofen co-treated with Diclofenac co-treated with Ethinyl Estradiol] results in decreased expression of MALSU1 mRNA (PMID 37844793)
- [Ibuprofen co-treated with hydroxyibuprofen co-treated with Diclofenac co-treated with Ethinyl Estradiol] results in decreased expression of MEIG1 mRNA (PMID 37844793)
- [Ibuprofen co-treated with hydroxyibuprofen co-treated with Diclofenac co-treated with Ethinyl Estradiol] results in decreased expression of MRPL15 mRNA (PMID 37844793)
- [Ibuprofen co-treated with hydroxyibuprofen co-treated with Diclofenac co-treated with Ethinyl Estradiol] results in decreased expression of MRPL20 mRNA (PMID 37844793)
- [Ibuprofen co-treated with hydroxyibuprofen co-treated with Diclofenac co-treated with Ethinyl Estradiol] results in decreased expression of MRPL32 mRNA (PMID 37844793)
- [Ibuprofen co-treated with hydroxyibuprofen co-treated with Diclofenac co-treated with Ethinyl Estradiol] results in decreased expression of MRPL36 mRNA (PMID 37844793)
- [Ibuprofen co-treated with hydroxyibuprofen co-treated with Diclofenac co-treated with Ethinyl Estradiol] results in decreased expression of MRPL52 mRNA (PMID 37844793)
- [Ibuprofen co-treated with hydroxyibuprofen co-treated with Diclofenac co-treated with Ethinyl Estradiol] results in decreased expression of MRPL54 mRNA (PMID 37844793)
- [Ibuprofen co-treated with hydroxyibuprofen co-treated with Diclofenac co-treated with Ethinyl Estradiol] results in decreased expression of MRPL57 mRNA (PMID 37844793)
- [Ibuprofen co-treated with hydroxyibuprofen co-treated with Diclofenac co-treated with Ethinyl Estradiol] results in decreased expression of MRPS11 mRNA (PMID 37844793)
- [Ibuprofen co-treated with hydroxyibuprofen co-treated with Diclofenac co-treated with Ethinyl Estradiol] results in decreased expression of MRPS14 mRNA (PMID 37844793)
- [Ibuprofen co-treated with hydroxyibuprofen co-treated with Diclofenac co-treated with Ethinyl Estradiol] results in decreased expression of MRPS16 mRNA (PMID 37844793)
- [Ibuprofen co-treated with hydroxyibuprofen co-treated with Diclofenac co-treated with Ethinyl Estradiol] results in decreased expression of MRPS18C mRNA (PMID 37844793)
- [Ibuprofen co-treated with hydroxyibuprofen co-treated with Diclofenac co-treated with Ethinyl Estradiol] results in decreased expression of MRPS22 mRNA (PMID 37844793)
- [Ibuprofen co-treated with hydroxyibuprofen co-treated with Diclofenac co-treated with Ethinyl Estradiol] results in decreased expression of MRPS33 mRNA (PMID 37844793)
- [Ibuprofen co-treated with hydroxyibuprofen co-treated with Diclofenac co-treated with Ethinyl Estradiol] results in increased expression of NCOA1 mRNA (PMID 37844793)
- [Ibuprofen co-treated with hydroxyibuprofen co-treated with Diclofenac co-treated with Ethinyl Estradiol] results in decreased expression of NDUFA7 mRNA (PMID 37844793)
- Ibuprofen inhibits the reaction [Lipopolysaccharides promotes the reaction [[RELA protein co-treated with NFKB1 protein] binds to TNF promoter]] (PMID 9281604)
- [Dexamethasone co-treated with Ibuprofen] results in decreased expression of NR0B2 mRNA (PMID 29222744)
- [Dexamethasone co-treated with Ibuprofen] results in decreased expression of NR0B2 protein (PMID 29222744)
- [Ibuprofen co-treated with hydroxyibuprofen co-treated with Diclofenac co-treated with Ethinyl Estradiol] results in increased expression of NR1D1 mRNA (PMID 37844793)
- [Dexamethasone co-treated with Ibuprofen] results in decreased expression of NR1H4 mRNA (PMID 29222744)
- [Dexamethasone co-treated with Ibuprofen] results in decreased expression of NR1H4 protein (PMID 29222744)
- [Ibuprofen co-treated with hydroxyibuprofen co-treated with Diclofenac co-treated with Ethinyl Estradiol] results in decreased expression of OCA2 mRNA (PMID 37844793)
- [Ibuprofen co-treated with hydroxyibuprofen co-treated with Diclofenac co-treated with Ethinyl Estradiol] results in decreased expression of OMT2A mRNA (PMID 37844793)
- [Ibuprofen co-treated with hydroxyibuprofen co-treated with Diclofenac co-treated with Ethinyl Estradiol] results in decreased expression of OOEP mRNA (PMID 37844793)
- [Ibuprofen co-treated with hydroxyibuprofen co-treated with Diclofenac co-treated with Ethinyl Estradiol] results in decreased expression of OOSP1 mRNA (PMID 37844793)
- [Ibuprofen co-treated with hydroxyibuprofen co-treated with Diclofenac co-treated with Ethinyl Estradiol] results in increased expression of OXTR mRNA (PMID 37844793)
- [Ibuprofen co-treated with hydroxyibuprofen co-treated with Diclofenac co-treated with Ethinyl Estradiol] results in decreased expression of PGK2 mRNA (PMID 37844793)
- [Dexamethasone co-treated with Ibuprofen] results in increased expression of PPARA mRNA (PMID 29222744)
- [Dexamethasone co-treated with Ibuprofen] results in increased expression of PPARA protein (PMID 29222744)
- Ibuprofen inhibits the reaction [Methamphetamine results in decreased expression of PPARG protein] (PMID 18946735)
- [Ibuprofen co-treated with hydroxyibuprofen co-treated with Diclofenac co-treated with Ethinyl Estradiol] results in decreased expression of PRM1 mRNA (PMID 37844793)
- [Ibuprofen co-treated with hydroxyibuprofen co-treated with Diclofenac co-treated with Ethinyl Estradiol] results in decreased expression of PTGES2 mRNA (PMID 37844793)
- [Ibuprofen co-treated with hydroxyibuprofen co-treated with Diclofenac co-treated with Ethinyl Estradiol] results in decreased expression of PTGIS mRNA (PMID 37844793)
